A KEGG ortholog group

[Pathways]
  Flagellar assembly (map02040)

[Functional classification]
  KEGG Orthology (KO) > Brite Hierarchies > Protein families: genetic information processing > Transcription machinery
  Transcription machinery > Prokaryotic type > Bacterial type > RNA polymerase > Sigma factors

This ortholog is RNA polymerase primary sigma factor.
KEGG ortholog K03086
Symbol: rpoD

[Genes in model organisms]
  Arabidopsis thaliana (thale cress): SIGA
  Escherichia coli K-12 MG1655: rpoD
  Bacillus subtilis subsp. subtilis 168: sigA
  Oryza sativa japonica (Japanese rice): 4344738
  Mycobacterium tuberculosis H37Rv: sigA
  Pseudomonas aeruginosa PAO1: rpoD
  Synechocystis sp. PCC 6803: rpoD, rpoDI

[Cross-references]
  COG: COG0568
  GO: 0016987

[References]
  Kumar A et al. Role of the sigma 70 subunit of Escherichia coli RNA polymerase in transcription activation. J Mol Biol 235:405-13 (1994) PMID:8289270
